EYA (Eyes absent homologs)
Signalling relations curated in SPIKE. Organism: Homo sapiens.
Mouse Eya homologues of the Drosophila eyes absent gene require Pax6 for expression in lens and nasal placode
[9006082]
 
A 4-bp insertion in the eya-homologous region (eyaHR) of EYA4 causes hearing impairment in a Hungarian family linked to DFNA10
[12477971]
 
 

Family with members: EYA4, EYA2, EYA1, EYA3